MNXR203374: D-threo-aldose 1-dehydrogenase

Reaction: NADH (MNXM10) + D-arabinono-1,5-lactone (MNXM1378695) + H(+) (MNXM1) = D-arabinose (MNXM544) + NAD(+) (MNXM8)
Mass and charge balanced.
Compounds:
- NADH (MNXM10; chebi:57945), C21H27N7O14P2, charge -2, SMILES NC(=O)C1=CN([C@@H]2O[C@H](COP(=O)([O-])OP(=O)([O-])OC[C@H]3O[C@@H](N4C=NC5=C4N=CN=C5N)[C@H](O)[C@@H]3O)[C@@H](O)[C@H]2O)C=CC1
- D-arabinono-1,5-lactone (MNXM1378695; chebi:194242), C5H8O5, charge 0, SMILES O=C1OC[C@@H](O)[C@@H](O)[C@@H]1O
- H(+) (MNXM1; mnx:PROTON), H, charge 1, SMILES [H+]
- D-arabinose (MNXM544; chebi:46994), C5H10O5, charge 0, SMILES OC1OC[C@@H](O)[C@@H](O)[C@@H]1O
- NAD(+) (MNXM8; chebi:57540), C21H26N7O14P2, charge -1, SMILES NC(=O)C1=CC=C[N+]([C@@H]2O[C@H](COP(=O)([O-])OP(=O)([O-])OC[C@H]3O[C@@H](N4C=NC5=C4N=CN=C5N)[C@H](O)[C@@H]3O)[C@@H](O)[C@H]2O)=C1
EC numbers: 1.1.1.122 (D-threo-aldose 1-dehydrogenase)

The same reaction in each source database:
- MetaCyc RXN-23963: D-arabinopyranose + NAD+ => D-arabino-1,5-lactone + NADH + H+
- Rhea 81519: D-arabinose + NAD(+) = D-arabinono-1,5-lactone + NADH + H(+)
